ModelSEED biochemistry: compounds

(omega-1)-methyl-(3R)-hydroxy-fatty acyl-CoA (cpd39634): formula C28H44N7O18P3RS, charge -4; SMILES CC(C)*C[C@@H](O)CC(=O)SCCNC(=O)CCNC(=O)[C@H](O)C(C)(C)COP(=O)([O-])OP(=O)([O-])OC[C@H]1O[C@@H](n2cnc3c(N)ncnc32)[C@H](O)[C@@H]1OP(=O)([O-])[O-]; synonyms (3R)-3-hydroxy-(omega-1)-methyl acyl-CoA(4-); (3R)-hydroxy-(omega-1)-methyl-fatty acyl-CoA(4-); ChEBI 183087; reaction: NADP + (omega-1)-methyl-(3R)-hydroxy-fatty acyl-CoA <=> NADPH + H+ + (omega-1)-methyl-3-oxo-fatty acyl-CoA (rxn56679)
4-hydroxybutylnitrile (cpd39636): formula C4H7NO, charge 0; SMILES N#CCCCO; InChIKey BAQQRABCRRQRSR-UHFFFAOYSA-N; synonyms 1-cyano-3-hydroxypropane; 3-cyano-1-propanol; 3-cyanopropanol; 4-hydroxy-butanenitrile; 4-hydroxy-butyronitrile; 4-hydroxybutanenitrile; 4-hydroxybutyronitrile; ChEBI 183092; reaction: (Z)-3-hydroxypropyl-N-(sulfonatooxy)methanimidothioate => Sulfate + S + 4-hydroxybutylnitrile (rxn56682)
5-methylsulfinylpentyl nitrile (cpd39637): formula C6H11NOS, charge 0; SMILES CS(=O)CCCCC#N; InChIKey FGYQUFZANKOISC-UHFFFAOYSA-N; synonyms sulforaphane nitrile; ChEBI 183095; reaction: 2-[4-(methylsulfanyl)butyl]-sulfinylhydroximate-O-sulfate => Sulfate + S + 5-methylsulfinylpentyl nitrile (rxn56683)
(3R)-3-hydroxy-3-(thiiran-2-yl)propanenitrile (cpd39638): formula C5H7NOS, charge 0; SMILES N#CC[C@@H](O)C1CS1; InChIKey YHHMEZJFUCZIOV-CNZKWPKMSA-N; synonyms (3R)-3-hydroxy-4,5-epithiopentyl nitrile; ChEBI 183100; reaction: (E,3R)-2-(3-hydroxybutenyl)-thiohydroximate-O-sulfate => Sulfate + (3R)-3-hydroxy-3-(thiiran-2-yl)propanenitrile (rxn56684)
an alkenyl isothiocyanate (cpd39639): formula C3H3NRS, charge 0; SMILES C=C*N=C=S; ChEBI 183102; reaction: Alkenyl-Thiohydroximate-O-Sulfates <=> Sulfate + an alkenyl isothiocyanate (rxn56686)
3-hydroxypropyl isothiocyanate (cpd39640): formula C4H7NOS, charge 0; SMILES OCCCN=C=S; InChIKey HKKOVTXONDHGLP-UHFFFAOYSA-N; synonyms 3-isothiocyanato-1-propanol; 3-isothiocyanatopropan-1-ol; ChEBI 183103; reaction: (Z)-3-hydroxypropyl-N-(sulfonatooxy)methanimidothioate => Sulfate + 3-hydroxypropyl isothiocyanate (rxn56687)
1,4-dithiothreitol (cpd39641): formula C4H10O2S2, charge 0; SMILES OC(CS)C(O)CS; InChIKey VHJLVAABSRFDPM-UHFFFAOYSA-N; synonyms (R*,R*)-1,4-dimercapto-2,3-butanediol; Cleland's reagent; DTL; Dithiotreitol; rac-Dithiothreitol; rel-(2R,3R)-1,4-disulfanylbutane-2,3-diol; ChEBI 18320; reaction: 3-Hydroxy-vitamin K + oxidized dithiothreitol <=> Vitamin K1 oxide + 1,4-dithiothreitol (rxn49420)
2''-O-(2E)-but-2-enoyl-ADP-D-ribose (cpd39644): formula C19H25N5O15P2, charge -2; SMILES C/C=C/C(=O)O[C@H]1C(O)O[C@H](COP(=O)([O-])OP(=O)([O-])OC[C@H]2O[C@@H](n3cnc4c(N)ncnc43)[C@H](O)[C@@H]2O)[C@H]1O; InChIKey HWEPUSWATFRHSJ-UDCOKLPCSA-L; ChEBI 183235; reaction: H2O + NAD + N(6)-(2E)-butenoyl-L-lysyl-[protein] <=> Nicotinamide + 2''-O-(2E)-but-2-enoyl-ADP-D-ribose + L-lysyl-[protein] (rxn56693)
3beta,7beta-dihydroxyandrost-5-en-17-one (cpd39645): formula C19H28O3, charge 0; SMILES CC12CCC3C(C(O)C=C4CC(O)CCC43C)C1CCC2=O; InChIKey OLPSAOWBSPXZEA-UHFFFAOYSA-N; synonyms (3aS,3bR,4R,7S,9aR,9bS,11aS)-4,7-dihydroxy-9a,11a-dimethyl-2,3,3a,3b,4,6,7,8,9,9a,9b,10,11,11a-tetradecahydro-1H-cyclopenta[a]phenanthren-1-one; (3beta,7beta)-3,7-dihydroxyandrost-5-en-17-one; 3beta,7beta-dihydroxy-5-androsten-17-one; 3beta,7beta-dihydroxy-5-androstene-17-one; 7-beta-OH-DHEA; 7beta-hydroxy-DHEA; androst-5-en-17-one-3beta,7beta-diol; androst-5-ene-17-one-3beta,7beta-diol; ChEBI 183368; reaction: NADPH + H+ + 3beta-hydroxy-5-androstene-7,17-dione <=> NADP + 3beta,7beta-dihydroxyandrost-5-en-17-one (rxn56717)
3-bromo-L-tyrosine residue (cpd39646): formula C9H9BrNO2R2, charge 1; SMILES *[NH2+][C@@H](Cc1ccc(O)c(Br)c1)C(*)=O; synonyms 3-bromotyrosine residue; ChEBI 183512
7beta-hydroxypregnenolone (cpd39649): formula C21H32O3, charge 0; SMILES CC(=O)[C@H]1CC[C@H]2[C@@H]3[C@@H](O)C=C4C[C@@H](O)CC[C@]4(C)[C@H]3CC[C@]12C; InChIKey UEWNVBNIVGLQPG-OCHQKFOUSA-N; synonyms 3beta,7beta-dihydroxy-5-pregnen-20-one; 3beta,7beta-dihydroxypregn-5-en-20-one; ChEBI 183806; reaction: NADPH + H+ + 7-oxopregnenolone <=> NADP + 7beta-hydroxypregnenolone (rxn56714)
7-oxopregnenolone (cpd39650): formula C21H30O3, charge 0; SMILES CC(=O)[C@H]1CC[C@H]2[C@@H]3C(=O)C=C4C[C@@H](O)CC[C@]4(C)[C@H]3CC[C@]12C; InChIKey WNHLZNUVEVVTSY-GVQHXQKQSA-N; synonyms 3beta-hydroxy-5-pregnen-7,20-dione; 3beta-hydroxy-5-pregnene-7,20-dione; 3beta-hydroxypregn-5-ene-7,20-dione; 5-pregnen-3beta-ol-7,20-dione; ChEBI 183807; reaction: NADPH + H+ + 7-oxopregnenolone <=> NADP + 7beta-hydroxypregnenolone (rxn56714)
3beta,7beta-dihydroxy-5alpha-androstan-17-one (cpd39652): formula C19H30O3, charge 0; SMILES C[C@]12CC[C@H](O)C[C@@H]1C[C@H](O)[C@@H]1[C@@H]2CC[C@]2(C)C(=O)CC[C@@H]12; InChIKey VFPMCLQMAUVEHD-UCPSWNCLSA-N; synonyms (3beta,5alpha,7beta)-3,7-dihydroxyandrostan-17-one; 7-beta-hydroxyepiandrosterone; 7beta-OH-EPIA; 7beta-hydroxy-epiandrosterone; HF-0220; HF0220; ChEBI 183809; reaction: NADPH + H+ + 3beta-Hydroxy-5alpha-androstane-7,17-dione <=> NADP + 3beta,7beta-dihydroxy-5alpha-androstan-17-one (rxn56718)
a UDP-2-acetamido-3-{[(3R)-3-hydroxyacyl]amino}-2,3-dideoxy-alpha-D-glucopyranose (cpd39654): formula C20H29N4O18P2R, charge -2; SMILES *[C@@H](O)CC(=O)N[C@H]1[C@H](O)[C@@H](CO)O[C@H](OP(=O)([O-])OP(=O)([O-])OC[C@H]2O[C@@H](n3ccc(=O)[nH]c3=O)[C@H](O)[C@@H]2O)[C@@H]1NC(C)=O; synonyms UDP-GlcNAc3N; ChEBI 184117; reaction: UDP-2-acetamido-3-amino-2,3-dideoxy-alpha-D-glucopyranose + a (3R)-hydroxyacyl-[ACP] <=> H+ + ACP + a UDP-2-acetamido-3-{[(3R)-3-hydroxyacyl]amino}-2,3-dideoxy-alpha-D-glucopyranose (rxn56720)
ADP-2'-imine-ribofurano[1',2':4,5]oxazolidine residue (cpd39657): formula C21H29N8O14P2R2, charge -1; SMILES *[NH2+][C@@H](CCCN1C(=N)O[C@@H]2[C@H](O)[C@@H](COP(=O)([O-])OP(=O)([O-])OC[C@H]3O[C@@H](n4cnc5c(N)ncnc54)[C@H](O)[C@@H]3O)O[C@@H]21)C(*)=O; ChEBI 184300
6-O-guanylylstreptomycin (cpd39658): formula C31H53N12O19P, charge 2; SMILES C[NH2+][C@@H]1[C@H](O[C@H]2[C@H](O[C@H]3[C@H](O)[C@@H](OP(=O)([O-])OC[C@H]4O[C@@H](n5cnc6c(=O)[nH]c(N)nc65)[C@H](O)[C@@H]4O)[C@H]([NH+]=C(N)N)[C@@H](O)[C@@H]3[NH+]=C(N)N)O[C@@H](C)[C@]2(O)C=O)O[C@@H](CO)[C@H](O)[C@H]1O; InChIKey DLHWUVGNCLQQJH-PSFJNKIMSA-P; ChEBI 184374; reaction: PPi + 6-O-guanylylstreptomycin => GTP + Streptomycin (rxn56733)
6-O-adenylylstreptidine (cpd39659): formula C18H31N11O10P, charge 1; SMILES NC(=[NH2+])N[C@@H]1[C@@H](O)[C@H]([NH+]=C(N)N)[C@@H](O)[C@H](O)[C@H]1OP(=O)([O-])OC[C@H]1O[C@@H](n2cnc3c(N)ncnc32)[C@H](O)[C@@H]1O; InChIKey HNYZZTVCUNXAIP-BKCFTUSJSA-O; ChEBI 184375; reaction: PPi + 6-O-adenylylstreptidine => ATP + Streptidine (rxn56734)
(S)-serinol phosphate (cpd39660): formula C3H9NO5P, charge -1; SMILES [NH3+][C@@H](CO)COP(=O)([O-])[O-]; InChIKey WDWYJNPKBKWDBL-VKHMYHEASA-M; ChEBI 184377; reaction: L-Glutamate + Glycerone-phosphate <=> 2-Oxoglutarate + (S)-serinol phosphate (rxn56736)
(R)-N6-(S8-glutaryldihydrolipoyl)-L-lysine residue (cpd39662): formula C19H32N2O5R2S2, charge 0; SMILES *[NH2+][C@@H](CCCCNC(=O)CCCC[C@@H](S)CCSC(=O)CCCC(=O)[O-])C(*)=O; ChEBI 184385
7-oxatyphasterol (cpd39663): formula C28H48O5, charge 0; SMILES CC(C)[C@H](C)[C@@H](O)[C@H](O)[C@@H](C)[C@H]1CC[C@H]2[C@@H]3COC(=O)[C@H]4C[C@H](O)CC[C@]4(C)[C@H]3CC[C@]12C; InChIKey LLFIMDUWAVPJEJ-AVWWTISCSA-N; synonyms (1S,2R,5R,7S,11S,12S,15R,16S)-15-[(2S,3R,4R,5S)-3,4-dihydroxy-5,6-dimethylheptan-2-yl]-5-hydroxy-2,16-dimethyl-9-oxatetracyclo[9.7.0.0(2,7).0(12,16)]octadecan-8-one; (22R,23R,24S)-3alpha,22,23-trihydroxy-7-oxa-5alpha-ergostane-6-one; (3aS,5R,7aR,7bS,9aS,10R,12aS,12bS)-10-[(2S,3R,4R,5S)-3,4-dihydroxy-5,6-dimethylheptan-2-yl]-5-hydroxy-7a,9a-dimethylhexadecahydro-3H-benzo[c]indeno[5,4-e]oxepin-3-one; 2-deoxybrassinolide; 3alpha,22R,23R-trihydroxy-6,7-seco-5alpha-campestano-6,7-lactone; 7-oxotyphasterol; ChEBI 185407; reaction: O2 + Typhasterol + reduced [NADPH--hemoprotein reductase] <=> H2O + H+ + 7-oxatyphasterol + oxidized [NADPH--hemoprotein reductase] (rxn56835)
N(4)-{beta-D-GlcNAc-(1->2)-[beta-D-GlcNAc-(1->4)]-alpha-D-Man-(1->3)-[alpha-D-Man-(1->6)]-beta-D-Man-(1->4)-beta-D-GlcNAc-(1->4)-beta-D-GlcNAc}-L-Asn residue (cpd39666): formula C54H89N6O37R2, charge 1; SMILES *[NH2+][C@@H](CC(=O)N[C@@H]1O[C@H](CO)[C@@H](O[C@@H]2O[C@H](CO)[C@@H](O[C@@H]3O[C@H](CO[C@H]4O[C@H](CO)[C@@H](O)[C@H](O)[C@@H]4O)[C@@H](O)[C@H](O[C@H]4O[C@H](CO)[C@@H](O[C@@H]5O[C@H](CO)[C@@H](O)[C@H](O)[C@H]5NC(C)=O)[C@H](O)[C@@H]4O[C@@H]4O[C@H](CO)[C@@H](O)[C@H](O)[C@H]4NC(C)=O)[C@@H]3O)[C@H](O)[C@H]2NC(C)=O)[C@H](O)[C@H]1NC(C)=O)C(*)=O; ChEBI 187873
N(4)-{beta-D-GlcNAc-(1->2)-alpha-D-Man-(1->3)-[beta-D-GlcNAc-(1->2)-{beta-D-GlcNAc-(1->6)}-alpha-D-Man-(1->6)]-beta-D-Man-(1->4)-beta-D-GlcNAc-(1->4)-beta-D-GlcNAc}-Asn residue (cpd39667): formula C62H102N7O42R2, charge 1; SMILES *[NH2+][C@@H](CC(=O)N[C@@H]1O[C@H](CO)[C@@H](O[C@@H]2O[C@H](CO)[C@@H](O[C@@H]3O[C@H](CO[C@H]4O[C@H](CO[C@@H]5O[C@H](CO)[C@@H](O)[C@H](O)[C@H]5NC(C)=O)[C@@H](O)[C@H](O)[C@@H]4O[C@@H]4O[C@H](CO)[C@@H](O)[C@H](O)[C@H]4NC(C)=O)[C@@H](O)[C@H](O[C@H]4O[C@H](CO)[C@@H](O)[C@H](O)[C@@H]4O[C@@H]4O[C@H](CO)[C@@H](O)[C@H](O)[C@H]4NC(C)=O)[C@@H]3O)[C@H](O)[C@H]2NC(C)=O)[C@H](O)[C@H]1NC(C)=O)C(*)=O; ChEBI 187874
N(4)-{beta-D-GlcNAc-(1->2)-alpha-D-Man-(1->3)-[alpha-D-Man-(1->6)]-beta-D-Man-(1->4)-beta-D-GlcNAc-(1->4)-[alpha-D-Fuc-(1->6)]-beta-D-GlcNAc}-Asn residue (cpd39668): formula C60H99N6O41R2, charge 1; SMILES *[NH2+][C@@H](CC(=O)N[C@@H]1O[C@H](CO[C@H]2O[C@H](C)[C@H](O)[C@H](O)[C@H]2O)[C@@H](O[C@@H]2O[C@H](CO)[C@@H](O[C@@H]3O[C@H](CO[C@H]4O[C@H](CO)[C@@H](O)[C@H](O)[C@@H]4O[C@@H]4O[C@H](CO)[C@@H](O)[C@H](O)[C@H]4NC(C)=O)[C@@H](O)[C@H](O[C@H]4O[C@H](CO)[C@@H](O)[C@H](O)[C@@H]4O[C@@H]4O[C@H](CO)[C@@H](O)[C@H](O)[C@H]4NC(C)=O)[C@@H]3O)[C@H](O)[C@H]2NC(C)=O)[C@H](O)[C@H]1NC(C)=O)C(*)=O; ChEBI 187876
N(4)-{beta-D-GlcNAc-(1->2)-[beta-D-GlcNAc-(1->4)]-alpha-D-Man-(1->3)-[alpha-D-Man-(1->6)]-beta-D-Man-(1->4)-beta-D-GlcNAc-(1->4)-[alpha-D-Fuc-(1->6)]-beta-D-GlcNAc}-Asn residue (cpd39669): formula C68H112N7O46R2, charge 1; SMILES *[NH2+][C@@H](CC(=O)N[C@@H]1O[C@H](CO[C@H]2O[C@H](C)[C@H](O)[C@H](O)[C@H]2O)[C@@H](O[C@@H]2O[C@H](CO)[C@@H](O[C@@H]3O[C@H](CO[C@H]4O[C@H](CO)[C@@H](O)[C@H](O)[C@@H]4O[C@@H]4O[C@H](CO)[C@@H](O)[C@H](O)[C@H]4NC(C)=O)[C@@H](O)[C@H](O[C@H]4O[C@H](CO)[C@@H](O[C@@H]5O[C@H](CO)[C@@H](O)[C@H](O)[C@H]5NC(C)=O)[C@H](O)[C@@H]4O[C@@H]4O[C@H](CO)[C@@H](O)[C@H](O)[C@H]4NC(C)=O)[C@@H]3O)[C@H](O)[C@H]2NC(C)=O)[C@H](O)[C@H]1NC(C)=O)C(*)=O; synonyms N(4)-{beta-D-GlcNAc-(1->2)-[beta-D-GlcNAc-(1->4)]-alpha-D-Man-(1->3)-[beta-D-GlcNAc-(1->2)-alpha-D-Man-(1->6)]-beta-D-Man-(1->4)-beta-D-GlcNAc-(1->4)-[alpha-L-Fuc-(1->6)]-beta-D-GlcNAc}-Asn residue; ChEBI 187877
N(4)-{beta-D-Gal-(1->4)-beta-D-GlcNAc-(1->2)-alpha-D-Man-(1->3)-[beta-D-GlcNAc-(1->2)-alpha-D-Man-(1->6)]-beta-D-Man-(1->4)-beta-D-GlcNAc-(1->4)-beta-D-GlcNAc}-Asn residue (cpd39670): formula C60H99N6O42R2, charge 1; SMILES *[NH2+][C@@H](CC(=O)N[C@@H]1O[C@H](CO)[C@@H](O[C@@H]2O[C@H](CO)[C@@H](O[C@@H]3O[C@H](CO[C@H]4O[C@H](CO)[C@@H](O)[C@H](O)[C@@H]4O[C@@H]4O[C@H](CO)[C@@H](O[C@@H]5O[C@H](CO)[C@H](O)[C@H](O)[C@H]5O)[C@H](O)[C@H]4NC(C)=O)[C@@H](O)[C@H](O[C@H]4O[C@H](CO)[C@@H](O)[C@H](O)[C@@H]4O[C@@H]4O[C@H](CO)[C@@H](O)[C@H](O)[C@H]4NC(C)=O)[C@@H]3O)[C@H](O)[C@H]2NC(C)=O)[C@H](O)[C@H]1NC(C)=O)C(*)=O; ChEBI 187878
N(4)-{beta-D-Gal-(1->4)-beta-D-GlcNAc-(1->2)-[beta-D-GlcNAc-(1->4)]-alpha-D-Man-(1->3)-[beta-D-GlcNAc-(1->2)-alpha-D-Man-(1->6)]-beta-D-Man-(1->4)-beta-D-GlcNAc-(1->4)-beta-D-GlcNAc}-L-Asn residue (cpd39671): formula C68H112N7O47R2, charge 1; SMILES *[NH2+][C@@H](CC(=O)N[C@@H]1O[C@H](CO)[C@@H](O[C@@H]2O[C@H](CO)[C@@H](O[C@@H]3O[C@H](CO[C@H]4O[C@H](CO)[C@@H](O)[C@H](O)[C@@H]4O[C@@H]4O[C@H](CO)[C@@H](O[C@@H]5O[C@H](CO)[C@H](O)[C@H](O)[C@H]5O)[C@H](O)[C@H]4NC(C)=O)[C@@H](O)[C@H](O[C@H]4O[C@H](CO)[C@@H](O[C@@H]5O[C@H](CO)[C@@H](O)[C@H](O)[C@H]5NC(C)=O)[C@H](O)[C@@H]4O[C@@H]4O[C@H](CO)[C@@H](O)[C@H](O)[C@H]4NC(C)=O)[C@@H]3O)[C@H](O)[C@H]2NC(C)=O)[C@H](O)[C@H]1NC(C)=O)C(*)=O; ChEBI 187879